MNXR101709: Maltooligosyltrehalose trehalohydrolase (maltopentaosyltrehalose)

Reaction: alpha-maltopentaose (MNXM1104039) + alpha,alpha-trehalose (MNXM1364185) = Maltopentaosyltrehalose (MNXM148335) + H2O (WATER)
Not balanced or not checked.
Compounds:
- alpha-maltopentaose (MNXM1104039; chebi:61952), C30H52O26, charge 0, SMILES OC[C@H]1O[C@H](O[C@H]2[C@H](O)[C@@H](O)[C@@H](O[C@H]3[C@H](O)[C@@H](O)[C@@H](O[C@H]4[C@H](O)[C@@H](O)[C@@H](O[C@H]5[C@H](O)[C@@H](O)[C@@H](O)O[C@@H]5CO)O[C@@H]4CO)O[C@@H]3CO)O[C@@H]2CO)[C@H](O)[C@@H](O)[C@@H]1O
- alpha,alpha-trehalose (MNXM1364185; chebi:16551), C12H22O11, charge 0, SMILES OC[C@H]1O[C@H](O[C@H]2O[C@H](CO)[C@@H](O)[C@H](O)[C@H]2O)[C@H](O)[C@@H](O)[C@@H]1O
- Maltopentaosyltrehalose (MNXM148335; biggM:maltpttre)
- H2O (WATER; mnx:WATER), H2O, charge 0, SMILES [H]O[H]

The same reaction in each source database:
- BiGG MOTH4 (Maltooligosyltrehalose trehalohydrolase (maltopentaosyltrehalose)): Maltopentaose + Trehalose = H2O H2O + Maltopentaosyltrehalose
